Bunyavirus-induced Wnt/Beta-catenin signaling
A Genome-Wide RNA Interference Screen Identifies a Role for Wnt/β-Catenin Signaling during Rift Valley Fever Virus Infection. Brooke Harmon, et al. J Virol. 2016 Aug 15;90(16):7084-7097. PMC4984662, F8

Model of bunyavirus-induced Wnt/β-catenin signaling. (Right) In the OFF state, β-catenin is sequentially phosphorylated by the destruction complex (DC) and targeted for degradation. (Left) When the DC is disrupted by regulation of the scaffolding protein axin (via recruitment to the plasma membrane by Dvl after Wnt ligand-triggered signaling or by tankyrase-mediated ADP-ribosylation of axin, resulting in its ubiquitination and degradation), the signaling pathway is in the ON state. In the ON state, β-catenin accumulates in the cytoplasm and translocates to the nucleus, where it causes activation of TCF/LEF transcription factor and subsequent transcription of β-catenin-responsive genes: cyclin D1, c-Jun, and c-Myc. Results from this study with inhibitors that target different stages of the Wnt/β-catenin signaling pathway suggest that RVFV and other bunyaviruses may induce Wnt signaling by circumventing the Wnt membrane receptor complex after virus entry, during replication (shown with dashed green line, representing proposed mechanism of virus induction of the ON state; inhibitors that decreased RVFV infection are shown in red). This leads to activation of TCF/LEF-dependent Wnt/β-catenin transcription. Bunyaviral replication is dependent on a cap-snatching mechanism where host-derived 5′ ends of mRNAs are used to prime viral gene transcription. Previous studies indicate that host-derived 5′ ends on bunyaviral mRNAs contain mostly sequences related to cell cycle genes. Wnt/β-catenin signaling may therefore be induced during viral replication in order to provide pools of mRNAs, particularly cell cycle genes, including cyclin D1, necessary for viral gene transcription initiation by cap snatching (dashed black line to represent hypothesis). Red lines in the figure represent conditions that result in the OFF state (no stimulation, stabilized DC, and inhibitor treatment), and green lines represent conditions that result in the ON state of Wnt/β-catenin signaling (tankyrase activity and virus-mediated induction). For the purposes of clarity, Wnt ligand-mediated activation of canonical Wnt signaling is not depicted in this figure.

Candidate Homo sapiens genes, from OCR of the figure and alias matching: LRP6, LRP5, GSK3B, CTNNB1, APC, CCND1, BCL9
Candidate Mus musculus genes, from OCR of the figure and alias matching: Lrp6, Lrp5, Gsk3b, Ctnnb1, Apc, Ccnd1, Bcl9
